Sebox (MGI:MGI:108012)
Organism: Mus musculus
Type: Gene Ontology causal activity model

Annotated activities:
- Sebox has no recorded molecular function [GO_REF:0000015]
- Sebox acts causally upstream of or within embryo development ending in birth or egg hatching (results in development of 2-cell stage embryo) [PMID 18753614]
- Sebox acts causally upstream of or within oogenesis (occurs in ovary) [PMID 22805237]
Other statements:
- Sebox has no recorded location [GO_REF:0000015]